Gm13152: innate immunity interactions
Curated in InnateDB. Organism: Mus musculus.

- Zfp322a interacts with Gm13152 (physical association; Gm13152 dna). chromatin immunoprecipitation array, embryonic stem cell line, PMID 24550733